Pathway figure: Proposed Reaction Pathway
Paper: Enantioselective Synthesis of α,α-Disubstituted Cyclopentenes by an N-Heterocyclic Carbene-Catalyzed Desymmetrization of 1,3-Diketones. Manabu Wadamoto, et al. J Am Chem Soc. ;129(33):10098-10099. PMC3059850, S1
Candidate Homo sapiens genes, from OCR of the figure and alias matching: AR, CPSF4, HMGN4
